A lipid-related gene of Macaca mulatta (LIPID MAPS Proteome Database).

Summary: binds androgen receptor; increases transactivation activity of the androgen receptor, glucocorticoid receptor, and the peroxisome proliferator-activated receptor gamma; may play a role in prostate cancer [RGD, Feb 2006]

This is Sra1, steroid receptor RNA activator 1 (Macaca mulatta).